OR8A1: pathway-derived functional interactions
Reactome functional interaction network. Organism: Homo sapiens.

OR8A1 is acted on by [activation] REEP1.
OR8A1 is functionally linked, without direction, to [same complex, shared input] RTP1, RTP2.